Reaction: Peptidyl-carrier protein [side 1] + L-allo-Isoleucyl-[peptidyl-carrier protein] [side 2] = Peptidyl-carrier protein [side 2] + L-allo-Isoleucyl-[peptidyl-carrier protein] [side 1]
Mass and charge balanced. Transport between compartments.
Compounds:
- Peptidyl-carrier protein (MNXM162583; keggC:C21097), H4S*, charge 0, SMILES [H]S[*]([H])([H])[H]
- L-allo-Isoleucyl-[peptidyl-carrier protein] (MNXM163833; keggC:C21098), C6H12NOS*, charge 0, SMILES [*]SC(=O)[C@@H](N)[C@H](C)CC

The same reaction in each source database:
- KEGG: L-allo-Isoleucyl-[peptidyl-carrier protein] [outside] + Peptidyl-carrier protein [inside] <=> Peptidyl-carrier protein [outside] + L-allo-Isoleucyl-[peptidyl-carrier protein] [inside]

Names: L-allo-isoleucyl-[peptidyl-carrier protein]:[peptidyl-carrier protein] L-allo-isoleucyltransferase; L-allo-isoleucyltransferase
EC numbers: 2.3.2.28 (L-allo-isoleucyltransferase)
Source identifiers: KEGG R11103#2
MetaNetX MNXR114404
